# Se-Adenosylselenomethionine
KEGG compound C05691

## Properties
  Formula: C15H23N6O5Se
  Exact mass: 447.0895
  Mol weight: 446.35

## Reactions
  ATP + L-Selenomethionine + H2O <=> Orthophosphate + Diphosphate + Se-Adenosylselenomethionine (R04771, EC 2.5.1.6)
  R + Se-Adenosylselenomethionine <=> CH3-R + Se-Adenosyl-L-selenohomocysteine (R04939, EC 2.1.1.-)

## Cross-references
  PubChem: 7998
  ChEBI: 9066
  PDB-CCD: EEM[PDBj]
  NIKKAJI: J2.758.818B
